Organism: Saccharomyces cerevisiae S288C
Source: YHTP2008, clusters from affinity purification and mass spectrometry

Subunits:
PRP18
SLU7

Related known complex: mRNA splicing

Complex: High-throughput cluster 306